Complex: RARA-RXRB complex
Species: Homo sapiens
Database: CORUM
Synonyms: NR1B1-NR2B2 complex
Functions: nucleus; regulation of DNA-templated transcription; cellular response to hormone stimulus; cellular response to retinoic acid
Disease: According to the authors, there is compelling evidence that mutated RARA does induce autism spectrum disorder risk by affecting retinoic acid signaling.
Drugs: Using reporter gene assays in CV-1 cells it was shown that tretinoin (all-trans retinoic acid; atRA) increases transcription activity of the RARA-RXRB complex (PMID: 1662118).
Cell line: HEK293 cells
Purification: anti tag coimmunoprecipitation; two hybrid
Reference: PMID 29892012

Subunits (2):
- RARA (retinoic acid receptor alpha): Retinoic acid receptor alpha
- RXRB (retinoid X receptor beta): Retinoic acid receptor RXR-beta
